# Dusp6 (dual specificity phosphatase 6)

Organism: Rattus norvegicus
Source: PhosphoSitePlus regulatory sites

Modified sites with a known effect (1):
- S197 phosphorylation: SATDSDGsPLSNSQP | function: protein degradation | process: transcription, induced | PMID 29375309

Protein type: EC 3.1.3.16; EC 3.1.3.48; Motility/polarity/chemotaxis; PHOSPHATASE; Protein phosphatase, dual-specificity
UniProt: Q64346
